DUMP biosynthesis in Pyrococcus furiosus (strain ATCC 43587 / DSM 3638 / JCM 8422 / Vc1)

Class: Pyrimidine metabolism

Sub-pathway: dUMP from dCTP (dUTP route)
Step 1 of 2: dCTP deaminase, gene dcd (PF1996), UniProt Q8X251, EC 3.5.4.13
  dCTP + H2O + H(+) = dUTP + NH4(+) [RHEA:22680]
  Evidence for the pathway: by sequence model
